ARSB (Homo sapiens): relations recorded in Comparative Toxicogenomics Database
This database curates links between chemicals and genes. Its gene-to-gene pairs are inferred by rule, often only because both genes are linked to the same chemical, so the cited papers may not show a direct effect.

ARSB changes the state of BID [PMID 17879260, 29794138]; C3 [PMID 18434646, 29794138]; C5 [PMID 18434646, 29794138]; CCL2 [PMID 16385517, 29794138]; CXCL1 [PMID 25833952, 29794138]; CXCL2 [PMID 25833952, 29794138]; CXCL3 [PMID 25833952, 29794138]; FGF10 [PMID 12221095, 29794138]; FGF2 [PMID 12221095, 29794138]; HBEGF [PMID 12221095, 29794138]; ITIH1 [PMID 29794138]; MDK [PMID 12221095, 29794138]; MMP3 [PMID 20110869, 29794138]; PTK2 [PMID 17879260, 29794138]; PTN [PMID 12221095, 29794138]; PTPN11 [PMID 29794138].
ARSB controls expression of EGFR.
ARSB controls production of chondroitin sulfate [PMID 29794138].
ARSB has its expression controlled by FGF2 [PMID 37664457].
ARSB is affected by 2,2',4,4'-Tetrabromodiphenyl ether [PMID 19095052]; Arsenic [PMID 25304211]; N(alpha)-methyl-L-tryptophan [PMID 31054353]; O-methyleugenol [PMID 32234424]; Resveratrol [PMID 23557933]; SR11302 [PMID 29794138]; aflatoxin B1 [PMID 27153756, 30157460]; aristolochic acid A [PMID 33212167]; benzo[a]pyrene [PMID 27901495, 30157460]; benzo[e]pyrene [PMID 30157460]; bisphenol A [PMID 28505145, 31601247, 37664457]; bisphenol F [PMID 31601247]; cisplatin [PMID 27392435]; dicrotophos [PMID 28302478]; doxorubicin [PMID 29803840]; ethyl methanesulfonate [PMID 23649840]; formaldehyde [PMID 23649840]; fulvestrant [PMID 31601247]; hydrogen peroxide [PMID 18951874]; irinotecan [PMID 18927307]; methapyrilene [PMID 30157460]; methyl methanesulfonate [PMID 23649840]; methylarsonous acid [PMID 24625837]; methylmercury chloride [PMID 28001369]; nickel atom [PMID 24768652, 25583101].
ARSB is affected by paracetamol [PMID 25704631]; sodium arsenite [PMID 34032870]; theophylline [PMID 18951874]; valproic acid [PMID 25979313, 28001369]; vorinostat [PMID 27188386].